Pathway: GMP biosynthesis
Organism: Rhodopseudomonas palustris (strain ATCC BAA-98 / CGA009)

Class: Purine metabolism

Sub-pathway: GMP from XMP (L-Gln route)
Step 1 of 1: GMP synthase [glutamine-hydrolyzing], gene guaA (RPA2203), UniProt P60501, EC 6.3.5.2
  XMP + L-glutamine + ATP + H2O = GMP + L-glutamate + AMP + diphosphate + 2 H(+) [RHEA:11680]
  Evidence for the pathway: by sequence model
